MNXR173236: beta-L-Arabinoside arabinohydrolase

Reaction: beta-L-Arabinoside + H2O = beta-L-arabinofuranose + Alcohol
Not balanced or not checked.
EC numbers: 3.2.1.88 (non-reducing end beta-L-arabinopyranosidase)

The same reaction in each source database:
- ModelSEED rxn15242 (beta-L-Arabinoside arabinohydrolase; R01760): H2O + beta-L-Arabinoside = Alcohol + beta-L-Arabinose
